EC 4.4.1.19: phosphosulfolactate synthase (BRENDA)
Reaction: (2R)-2-O-phospho-3-sulfolactate = phosphoenolpyruvate + HSO3-
Class: Lyases > Carbon-sulfur lyases > Carbon-sulfur lyases (only sub-subclass identified to date)
Synonyms: (2R)-O-phospho-3-sulfolactate sulfo-lyase, (2R)-phospho-3-sulfolactate synthase, ComA, phosphosulfolactate synthase
BRENDA pathways: coenzyme M biosynthesis
KEGG pathways: Methane metabolism; Microbial metabolism in diverse environments
MetaCyc pathways: coenzyme M biosynthesis I

Graham, D.E.; Xu, H.; White, R.H. Identification of coenzyme M biosynthetic phosphosulfolactate synthase: a new family of sulfonate-biosynthesizing enzymes (2002), J. Biol. Chem., 277, 13421-13429.
Organisms: Methanocaldococcus jannaschii
Protein: comA (Q57703)
Reaction and mechanism: (2R)-2-O-phospho-3-sulfolactate = phosphoenolpyruvate + sulfite (catalyses the Michael addition of sulfite to phosphoenolpyruvate, requires Mg2+, specifically requires phosphoenolpyruvate and its broad alkaline pH optimum suggests that it uses sulfite rather than bisulfite)
Natural substrates and products: catalyzes the first step in coenzyme M biosynthesis; sulfite + phosphoenolpyruvate -> (2R)-O-phospho-3-sulfolactate
Substrates and products: sulfite + phosphoenolpyruvate => (2R)-O-phospho-3-sulfolactate (product: enantiomeric ratio of 84:16 R-isomer:S-isomer)
Metals and ions: Mg2+ (required)
Inhibitors (-): EDTA; LiCl (weak); MgCl2 (inhibition above 10 mM); further weak inhibitors, not inhibitory: K+, Na+, NH4+; phosphoenolpyruvate (substrate inhibition above 5 mM); sulfite (substrate inhibition above 3 mM)
Ki: 1.9 mM for phosphoenolpyruvate
KM: 9.8 mM for phosphoenolpyruvate
Specific activity: 2.4 µmol/min/mg (recombinant enzyme)
Variants: K137N (no measurable enzymatic activity)
Subunits: trimer (3 * 32000, SDS-PAGE, 3 * 28000, deduced from gene sequence)
Molecular weight: 28000 Da (3 * 32000, SDS-PAGE, 3 * 28000, deduced from gene sequence); 32000 Da (3 * 32000, SDS-PAGE, 3 * 28000, deduced from gene sequence); 86700 Da (gel filtration)
pH optimum: 8.5
pH range: 6-11
Storage: 4°C, 20 mM Tris-HCl, 1 mM MgCl2, pH 8.0, 2 months, no loss of activity
Renaturation: 5 mM MgCl2 restores activity of EDTA-treated enzyme

Wise, E.L.; Graham, D.E.; White, R.H.; Rayment, I. The structural determination of phosphosulfolactate synthase from Methanococcus jannaschii at 1.7 A resolution: an enolase that isn't an enolase (2003), J. Biol. Chem., 278, 45858-45863.
Organisms: Methanocaldococcus jannaschii
Reaction and mechanism: (2R)-2-O-phospho-3-sulfolactate = phosphoenolpyruvate + sulfite (mechanism, enzyme is not a member of the enolase superfamily)
Subunits: trimer

Liu, N.; Hsieh, W.; Liu, H.; Charng, Y. Hsa32, a phosphosulfolactate synthase-related heat-shock protein, is not involved in sulfolipid biosynthesis in Arabidopsis (2006), Bot. Stud., 47, 389-395.
Organisms: Arabidopsis thaliana
Substrates and products: bisulfite + phosphoenolpyruvate <=> (2R)-O-phospho-3-sulfolactate (product: enzyme is involved in the biosynthesis of sulfoquinovosyl diacylglycerol, one of the major sulfur-containing glycolipids in the chloroplast thylakoid membrane)
Application: agriculture (selenium contamination is one of the most serious problems in agriculture in Se-rich regions, cpSL transgenic plants can be used for Se phytoremediation under field conditions, Selenium accumulation is significantly enhanced in the shoots of the cpSL transgenic plants compared to wild type, cpSL plants are more tolerant to the toxic sediment-soil than the wild type)
Names used: (2R)-O-phospho-3-sulfolactate sulfo-lyase; phosphosulfolactate synthase

Partovi, S.E.; Mus, F.; Gutknecht, A.E.; Martinez, H.A.; Tripet, B.P.; Lange, B.M.; DuBois, J.L.; Peters, J.W. Coenzyme M biosynthesis in bacteria involves phosphate elimination by a functionally distinct member of the aspartase/fumarase superfamily (2018), J. Biol. Chem., 293, 5236-5246 .
Organisms: Xanthobacter autotrophicus
Protein: xecG (Q9AF21)
Natural substrates and products: phosphoenolpyruvate + sulfite -> 2-O-phospho-3-sulfolactate (the enzyme is involved in the biosynthesis of coenzyme M)
Substrates and products: phosphoenolpyruvate + sulfite -> 2-O-phospho-3-sulfolactate; phosphoenolpyruvate + sulfite -> (2R)-2-O-phospho-3-sulfolactate
Specific activity: 487 µmol/min/mg (pH 8.0, 30°C)
Function: metabolism (the enzyme is involved in the biosynthesis of coenzyme M)
pH optimum: 8 (assay at)
Temperature optimum: 30 °C (assay at)
Crystal structure: homology modeling of structure. The conserved residue Ser-285B may feasibly initiate the general base-catalyzed reaction through abstraction of the phosphosulfolactate Cbeta proton with stabilization from Lys-291B and putative H-bond donors present in the binding site
Cloning: expression in Escherichia coli BL21(DE3)
Names used: XAUT_RS24680 (gene name, gene is located on 320-kb linear megaplasmid pXAUT01); Xcb1; XcbB1